Organism: Streptomyces kanamyceticus

Sub-pathway: 2-deoxystreptamine from D-glucose 6-phosphate
Step 1 of 4: 2-deoxy-scyllo-inosose synthase, gene kanC, UniProt Q6L738, EC 4.2.3.124
  D-glucose 6-phosphate = 2-deoxy-L-scyllo-inosose + phosphate [RHEA:33071]
  Cofactors: NAD(+), Co(2+)
Step 2 of 4: L-glutamine:2-deoxy-scyllo-inosose aminotransferase, gene kanB, UniProt Q6L739, EC 2.6.1.100, 2.6.1.101
  2-deoxy-L-scyllo-inosose + L-glutamine = 2-deoxy-scyllo-inosamine + 2-oxoglutaramate [RHEA:34147] PMID:19219581, PMID:21983602
  3-amino-2,3-dideoxy-scyllo-inosose + L-glutamine = 2-deoxystreptamine + 2-oxoglutaramate [RHEA:34151] PMID:19219581, PMID:21983602
  Cofactors: pyridoxal 5'-phosphate
  Function: Catalyzes the PLP-dependent transamination of 2-deoxy-scyllo-inosose (2-DOI) to form 2-deoxy-scyllo-inosamine (2-DOIA) using L-glutamine as the amino donor. Also catalyzes the transamination of 3-amino-2,3-dideoxy-scyllo-inosose (keto-2-DOIA) into 2-deoxystreptamine (2-DOS).
Step 3 of 4: 2-deoxy-scyllo-inosamine dehydrogenase, gene kanE, UniProt Q6L743, EC 1.1.1.329
  2-deoxy-scyllo-inosamine + NADP(+) = 3-amino-2,3-dideoxy-scyllo-inosose + NADPH + H(+) [RHEA:33879]
  2-deoxy-scyllo-inosamine + NAD(+) = 3-amino-2,3-dideoxy-scyllo-inosose + NADH + H(+) [RHEA:33883]
  Cofactors: Zn(2+)
  Function: Catalyzes the oxidation of 2-deoxy-scyllo-inosamine (DOIA) with NAD(+) or NADP(+), forming 3-amino-2,3-dideoxy-scyllo-inosose (amino-DOI).
Step 4 of 4: Putative L-glutamine:3-amino-2,3-dideoxy-scyllo-inosose aminotransferase, gene kanD, UniProt Q6L733, EC 2.6.1.101
  3-amino-2,3-dideoxy-scyllo-inosose + L-glutamine = 2-deoxystreptamine + 2-oxoglutaramate [RHEA:34151]
  Cofactors: pyridoxal 5'-phosphate

Pathway: 2-deoxystreptamine biosynthesis (metabolic intermediate biosynthesis) in Streptomyces kanamyceticus.
